Organism: Acidovorax sp. (strain JS42)

Sub-pathway: protein N(6)-(lipoyl)lysine from octanoyl-[acyl-carrier-protein]
Step 2 of 2: Lipoyl synthase, gene lipA (Ajs_0298), UniProt A1W2S7, EC 2.8.1.8
  [[Fe-S] cluster scaffold protein carrying a second [4Fe-4S](2+) cluster] + N(6)-octanoyl-L-lysyl-[protein] + 2 oxidized [2Fe-2S]-[ferredoxin] + 2 S-adenosyl-L-methionine + 4 H(+) = [[Fe-S] cluster scaffold protein] + N(6)-[(R)-dihydrolipoyl]-L-lysyl-[protein] + 4 Fe(3+) + 2 hydrogen sulfide + 2 5'-deoxyadenosine + 2 L-methionine + 2 reduced [2Fe-2S]-[ferredoxin] [RHEA:16585]
  Cofactors: [4Fe-4S] cluster
  Location: Cytoplasm
  Function: Catalyzes the radical-mediated insertion of two sulfur atoms into the C-6 and C-8 positions of the octanoyl moiety bound to the lipoyl domains of lipoate-dependent enzymes, thereby converting the octanoylated domains into lipoylated derivatives.
  Evidence for the pathway: by sequence model

Pathway: protein lipoylation via endogenous pathway (protein modification) in Acidovorax sp. (strain JS42).
